Pathway figure: Action diagram of 5-HMF in the treatment of GIOP
Paper: 5-HMF inhibits glucocorticoid-induced osteoporosis through the VEGFR2/PI3K/AKT pathway. Siqi Liu, et al. Sci Rep. 2026;16(NA). PMC13133240, F7
Candidate Homo sapiens genes, from OCR of the figure and alias matching: BAX, AKT1, AKT2, AKT3, DEFB4A, MSC, PIK3CA, PIK3CB, PIK3CD, PIK3CG, PIK3R3, PIK3R4, PIK3R5, PIK3R6, PIK3R1, PIK3R2, KDR, VEGFA, VEGFB, VEGFC, VEGFD, PGF

Caption: Mechanism of action diagram of 5-HMF in the treatment of GIOP. 5-HMF regulates osteogenesis through the VEGFR2/PI3K/AKT pathway, inhibits cell apoptosis, and treats DEX-induced osteoporosis. Created by Figdraw
